iAT_PLT_636: Intracellular source/sink
Organism: Homo sapiens
25 reactions.

Boundary reactions, cytosol, both ways: L-Palmitoylcarnitine; Fumarate; L-Citrulline; Choline phosphate; CDPethanolamine; S-Adenosyl-L-homocysteine; O Acetylcarnitine; 5-Oxoproline; 3-Methyl-2-oxobutanoate; Ethanolamine; ADP; Glycogen, structure 3 (glycogenin-7[1,4-Glc]); 1-alkyl 2-acteylglycerol 3-phosphocholine (homo sapiens); Tyr-194 of apo-glycogenin protein (primer for glycogen synthesis); Thromboxane B2 cytosol; Sodium; L-Malate; Indole 3 acetate; Homovanillate; Calcium; 5-Methoxyindoleacetate; 4-Methyl-2-oxopentanoate; 15-Hydroperoxyeicosatetraenoic acid; 12 hydroxy arachidonic acid; Xanthine.